RNF13 (Homo sapiens): relations recorded in Comparative Toxicogenomics Database
Gene-to-gene relations here were derived automatically, often by joining two papers through a shared chemical. They need not mean that one gene acts on the other.

RNF13 has its expression controlled by INS [PMID 28628672].
RNF13 is affected by (-)-epigallocatechin 3-gallate [PMID 22079256]; 3-isobutyl-1-methyl-7H-xanthine [PMID 28628672]; Arsenic [PMID 18414638]; Arsenic Trioxide [PMID 20458559]; FR900359 [PMID 37730182]; Gold [PMID 25523186]; N(alpha)-methyl-L-tryptophan [PMID 31054353]; Resveratrol [PMID 23557933]; acrolein [PMID 32699268]; aflatoxin B1 [PMID 27153756]; all-trans-retinoic acid [PMID 33167477]; alpha-pinene [PMID 32699268]; aristolochic acid A [PMID 33212167]; benzo[a]pyrene diol epoxide I [PMID 19150397]; bisphenol A [PMID 28628672]; clozapine [PMID 36482696]; cobalt dichloride [PMID 19376846]; copper(II) sulfate [PMID 19549813]; cyclosporin A [PMID 27989131]; dexamethasone [PMID 28628672]; dicrotophos [PMID 28302478]; doxorubicin [PMID 29803840]; ethyl methanesulfonate [PMID 23649840]; indometacin [PMID 28628672]; methyl methanesulfonate [PMID 23649840].
RNF13 is affected by ozone [PMID 32699268]; perfluorononanoic acid [PMID 35266797]; polychlorobiphenyl [PMID 21334430]; potassium chromate [PMID 22079256]; silicon dioxide [PMID 25351596]; sunitinib [PMID 31533062]; tert-butyl hydroperoxide [PMID 15336504]; torcetrapib [PMID 23228038]; valproic acid [PMID 23179753, 25979313, 27188386, 28001369, 29154799]; volatile organic compound [PMID 32699268].